fedratinib
organism not stated, Comparative Toxicogenomics Database, MeSH C528327

Fedratinib results in decreased susceptibility to protein:
- IL6 (PMID 23782265)

Interactions in context:
- fedratinib inhibits the reaction [IL6 protein results in increased expression of SOCS3 protein] (PMID 23782265)

Effects on cell and tissue processes:
- fedratinib affects negative regulation of receptor signaling pathway via JAK-STAT (PMID 23782265)
